Reaction: 2 Lecithin = acyl-acid + glycerophosphatidylcholine + Lysophosphatidylcholine
Not balanced or not checked.

The same reaction in each source database:
- ModelSEED: 2 Lecithin = glycerophosphatidylcholine + lysophosphatidylcholine + acyl-acid

Names: Sporulation-specific protein 22; SPO22

Source identifiers: ModelSEED rxn13086
MetaNetX MNXR137343
